Text mining of the figure suggests these Homo sapiens genes: ASPRV1, MTOR, SIRT1, CDKN1A, TCEAL1, NSG1, H3P16, B3GALNT1, B3GNT2, QTGAL, WARS1

Caption: Potential causes and effects of cellular senescence. Major attributes of cellular senescence are summarized. (i) External factors that cause ageing associated‐cell cycle arrest include radiation, ultraviolet light, and chemotherapy. On the other hand, internal factors include the accumulation of reactive oxygen species (ROS), shortening of telomeres, and abnormal activation of oncogenes. (ii) The senescence‐associated secretory phenotype (SASP) is mainly regulated by the mammalian target of rapamycin (mTOR) pathway and the transcription factor nuclear factor kappa B (NF‐κB). SASP‐rich senescent cells propagate inflammatory interleukins, chemokines, growth factors, extracellular remodeling factors, and extracellular vesicles to neighboring cells (paracrine effect). Concurrently, these signals affect senescent cells themselves (autocrine effect). (iii) Decreased α‐klotho leads to mTOR phosphorylation and upregulation of SASP factors. A decrease in silencing information regulator 2‐related enzyme 1 (SIRT1), meanwhile, leads to abnormal accumulation of mitochondria, resulting in a decrease in energy production efficiency and an increase in ROS. (iv) DNA damage‐dependent and independent mechanisms modulate p53/p21Cip1, which plays an important role in initiating and maintaining cellular senescence, and irreversibly arresting the cell cycle. (v) The activity of β‐galactosidase (β‐gal), primarily present in lysosomes, is promoted by inflammatory cytokines
Paper: Integrative Approaches to Treating Cellular Senescence in Kidney Disease. Tomoka Misawa, et al. Adv Sci (Weinh). 2026 Apr;13(21). PMC13073271, F1
Pathway figure: Causes and effects of cellular senescence
